Aprotinin Action Pathway (SMP0000288, PW000310)

Organism: Homo sapiens
Category: Metabolite Pathway / Drug Action

Description:
Aprotinin, trade name Trasylol is a bovine serine protease inhibitor of trypsin, chymotrypsin, kallikrein and plasmin. Aprotinin is administered prophylactically to patients undergoing surgery with a high risk of bleeding to block fibrinolysis and prevent the breakdown of blood clots. The inhibition of kallikrein inhibits factor XIIa production to reduce fibrinolysis and coagulation. Inhibition of plasmin slows down fibrinolysis. Hypersensitivity reactions may occur after repeat exposure to Aprotinin.

Proteins:
Coagulation factor V (F5, P12259); Plasminogen (PLG, P00747); Aprotinin; Coagulation factor X (F10, P00742); Vitamin K epoxide reductase complex subunit 1 (VKORC1, Q9BQB6); Fibrinogen gamma chain (FGG, P02679); Coagulation factor VII (F7, P08709); Coagulation factor VIII (F8, P00451); Coagulation factor IX (F9, P00740); Tissue factor (F3, P13726); Collagen alpha-1(I) chain (COL1A1, P02452); Coagulation factor XII (F12, P00748); Coagulation factor XIII A chain (F13A1, P00488); Precursors of Prothrombin and coagulation factors VII, IX, ad X (F2, P00734); Prothrombin and coagulation factors VII, IX and X (F2, P00734); Coagulation factor XI (F11, P03951); Prothrombin (F2, P00734); Plasma kallikrein (KLKB1, P03952); Tissue-type plasminogen activator (PLAT, P00750); Coagulation factor XIII B chain (F13B, P05160); Fibrinogen alpha chain (FGA, P02671); Fibrinogen beta chain (FGB, P02675); Vitamin K-dependent gamma-carboxylase (GGCX, P38435)

Metabolites:
Reduced Vitamin K (phylloquinone); Vitamin K1 2,3-epoxide

Reactions:
1. Plasminogen (PLG) => Plasminogen (PLG) (the change is not specified); enzyme: Tissue-type plasminogen activator (PLAT); EC 3.4.21.68; in Extracellular Space
2. Coagulation factor V (F5) => Coagulation factor V (F5) (the change is not specified); enzyme: Prothrombin (F2); EC 3.4.21.5; in Extracellular Space
3. Coagulation factor VIII (F8) => Coagulation factor VIII (F8) (the change is not specified); enzyme: Prothrombin (F2); EC 3.4.21.5; in Extracellular Space
4. Coagulation factor X (F10) => Coagulation factor X (F10) (the change is not specified); enzyme: Tenase complex (F8, F9), Tissue factor:Coagulation factor VIIa (F7, F3); EC 3.4.21.22; in Extracellular Space
5. Prothrombin (F2) => Prothrombin (F2) (the change is not specified); in Extracellular Space
6. Coagulation factor XI (F11) => Coagulation factor XI (F11) (the change is not specified); enzyme: Coagulation factor XII (F12); EC 3.4.21.38
7. Coagulation factor IX (F9) => Coagulation factor IX (F9) (the change is not specified); enzyme: Coagulation factor XI (F11); EC 3.4.21.27; in Extracellular Space
8. Precursors of Prothrombin and coagulation factors VII, IX, ad X (F2) => Prothrombin and coagulation factors VII, IX and X (F2); enzyme: Vitamin K-dependent gamma-carboxylase (GGCX); EC 4.1.1.90; in Extracellular Space
9. Transport: Prothrombin and coagulation factors VII, IX and X (F2) => Prothrombin and coagulation factors VII, IX and X (F2)
10. Fibrinogen (FGA, FGB, FGG) => Fibrin (loose) (FGA, FGB, FGG); enzyme: Prothrombin (F2); EC 3.4.21.5; in Extracellular Space
11. Fibrin (loose) (FGA, FGB, FGG) => Fibrin (mesh) (FGA, FGB, FGG); enzyme: Coagulation factor XIIIa (F13B, F13A1); EC 2.3.2.13; in Extracellular Space
12. Fibrin (mesh) (FGA, FGB, FGG) => Fibrin degradation products (FGA, FGB, FGG); enzyme: Plasminogen (PLG); EC 3.4.21.7; in Extracellular Space
13. Reduced Vitamin K (phylloquinone) => Vitamin K1 2,3-epoxide; enzyme: Vitamin K-dependent gamma-carboxylase (GGCX); EC 4.1.1.90
14. Vitamin K1 2,3-epoxide => Reduced Vitamin K (phylloquinone); enzyme: Vitamin K epoxide reductase complex subunit 1 (VKORC1); EC 1.1.4.1

Regulation:
Activation (+): Collagen alpha-1(I) chain (COL1A1) [Extracellular Space]; Coagulation factor XII (F12) [Extracellular Space]; XII activated to XIIa by Collagen
Activation (+): Coagulation factor XII (F12) [Extracellular Space]; XII activated to XIIa by Plasma kallikrein; Plasma kallikrein (KLKB1) [Extracellular Space]
Activation (+): Coagulation factor XII (F12) [Extracellular Space]; Plasma prekallikrein activated to Plasma kallikrein by XIIa; Plasma kallikrein (KLKB1) [Extracellular Space]; Plasma kallikrein (KLKB1)
Inhibition (-): Aprotinin [Extracellular Space]; Aprotinin inhibition of Plasminogen; Plasminogen (PLG) [Extracellular Space]
Activation (+): Coagulation factor XIII B chain (F13B); Coagulation factor XIIIa (F13B, F13A1); Coagulation factor XIII A chain (F13A1); Coagulation factor XIII A and B activate to Coagulation factor XIIIa
Activation (+): Tissue factor:Coagulation factor VIIa (F7, F3); Coagulation factor VII (F7); Tissue factor (F3); Activate Coagulatin factor VII to VIIa by binding to Tissue Factor

Linked pathways:
Activate Coagulatin factor VII to VIIa by binding to Tissue Factor; Aprotinin inhibition of Plasminogen; Coagulation factor XIII A and B activate to Coagulation factor XIIIa; XII activated to XIIa by Collagen; XII activated to XIIa by Plasma kallikrein; Plasma prekallikrein activated to Plasma kallikrein by XIIa

References:
PMID 18520712, PMID 12173205, PMID 9673304, PMID 2318848, PMID 3030813, PMID 14574404, PMID 2888762, PMID 15372022, PMID 3754331, PMID 9443882, PMID 2843432, PMID 2339700, PMID 3521732, PMID 11031105